PRKAR2A (Homo sapiens): relations recorded in Comparative Toxicogenomics Database
This database curates links between chemicals and genes. Its gene-to-gene pairs are inferred by rule, often only because both genes are linked to the same chemical, so the cited papers may not show a direct effect.

PRKAR2A has its expression controlled by FGF2 [PMID 37664457]; NOG [PMID 27188386].
PRKAR2A has its state changed by OGA.
PRKAR2A is affected by 1,1,1-Trichloro-2-(o-chlorophenyl)-2-(p-chlorophenyl)ethane [PMID 19371625]; 17beta-estradiol [PMID 23019147, 31614463]; 4,4'-sulfonyldiphenol [PMID 34186270]; Bisphenol B [PMID 34186270]; Cuprizon [PMID 34122009]; FR900359 [PMID 37730182]; N(alpha)-methyl-L-tryptophan [PMID 31054353]; N-[2-(4-bromocinnamylamino)ethyl]isoquinoline-5-sulfonamide [PMID 25943029]; Resveratrol [PMID 19371625, 25943029]; acrolein [PMID 32699268]; all-trans-retinoic acid [PMID 33167477]; alpha-pinene [PMID 32699268]; benzatropine [PMID 34122009]; benzo[a]pyrene [PMID 27901495]; bis(2-chloroethyl) sulfide [PMID 19845377]; bisphenol A [PMID 19371625, 29097150, 30816183, 31675489, 32528016, 34186270 and 1 more]; bisphenol F [PMID 34186270]; caffeine [PMID 35688186]; cannabidiol [PMID 34122009]; clozapine [PMID 34122009]; cobalt dichloride [PMID 19320972]; colforsin daropate hydrochloride [PMID 25943029]; dorsomorphin [PMID 27188386]; doxorubicin [PMID 29385562]; enzyme inhibitor [PMID 23301498].
PRKAR2A is affected by genistein [PMID 19371625]; haloperidol [PMID 34122009]; ivermectin [PMID 32959892]; ozone [PMID 32699268]; paracetamol [PMID 21420995]; sodium arsenite [PMID 33939924, 34032870]; testosterone [PMID 33359661]; testosterone enanthate [PMID 17440010]; triclosan [PMID 30510588]; valproic acid [PMID 23179753, 26272509, 27188386]; volatile organic compound [PMID 32699268]; zearalenone [PMID 19371625].
PRKAR2A is in a complex with CAPRIN1.